WLS: pathway-derived functional interactions
Reactome functional interaction network. Organism: Homo sapiens.

- WLS is functionally linked, without direction, to [same complex, shared input] SNX3, VPS26A, VPS29, VPS35, WNT1, WNT3, WNT3A, WNT4, WNT5A, WNT5B, WNT6, WNT7A, WNT7B.